MNXR120082: reaction in the MetaNetX namespace

Reaction: a [TusA]-L-cysteine + a [DsrE3A thiosulfate-carrier protein]-L-cysteine-S-thiosulfonate = a [DsrE3A thiosulfate-carrier protein]-L-cysteine + a [TusA]-L-cysteine-S-thiosulfonate
Mass and charge balanced.
Compounds:
- a [TusA]-L-cysteine (MNXM147415; metacycM:TusA-L-cysteine), C3H5NOS*2, charge 0, SMILES [*]N[C@@H](CS)C([*])=O
- a [DsrE3A thiosulfate-carrier protein]-L-cysteine-S-thiosulfonate (MNXM147936; metacycM:DsrE3A-L-cysteine-S-thiosulfonates), C3H4NO4S3*2, charge -1, SMILES [*]N[C@@H](CSSS(=O)(=O)[O-])C([*])=O
- a [DsrE3A thiosulfate-carrier protein]-L-cysteine (MNXM147935; metacycM:DsrE3A-L-cysteine), C3H5NOS*2, charge 0, SMILES [*]N[C@@H](CS)C([*])=O
- a [TusA]-L-cysteine-S-thiosulfonate (MNXM148780; metacycM:TusA-L-cysteine-S-thiosulfonates), C3H4NO4S3*2, charge -1, SMILES [*]N[C@@H](CSSS(=O)(=O)[O-])C([*])=O
EC numbers: 2.8.1

The same reaction in each source database:
- MetaCyc RXN-16433: a [DsrE3A thiosulfate-carrier protein]-L-cysteine-S-thiosulfonate + a [TusA]-L-cysteine => a [TusA]-L-cysteine-S-thiosulfonate + a [DsrE3A thiosulfate-carrier protein]-L-cysteine
